jadomycin biosynthesis

Organisms with evidence: Homo sapiens, Arabidopsis thaliana, Streptomyces venezuelae ATCC 10712, Saccharomyces cerevisiae, Streptomyces olivaceus, Streptomyces glaucescens
Source: MetaCyc
The source copy stores no step order; order and directions below are inferred from shared metabolites.

Steps:
1. ATP + acetyl-CoA + hydrogencarbonate => ADP + phosphate + malonyl-CoA + H+ (EC 6.4.1.2; ACETYL-COA-CARBOXYLTRANSFER-RXN)
   enzyme: acetyl-CoA carboxylase [Homo sapiens], encoded by ACC1 (Q13085); located in cytoskeleton, cytosol, mitochondrion, cytoplasm, nucleolus
   enzyme: acetyl-CoA carboxylase [Homo sapiens], encoded by ACC2 (O00763); located in membrane, mitochondrion, nucleus, cytoplasm
   enzyme: acetyl-CoA carboxylase [Arabidopsis thaliana], encoded by ACC1 (At1g36160)
   enzyme: acetyl CoA carboxylase [Streptomyces venezuelae], encoded by jadJ (Q9XCV7); cofactors: biotin
   enzyme: acetyl-coenzyme A carboxylase, mitochondrial [Saccharomyces cerevisiae], encoded by HFA1 (YMR207C); cofactors: biotin
2. acetyl-CoA + 9 malonyl-CoA + H2O + 8 H+ => 3,5,7,9,11,13,15,17,19-nonaoxoicosanoate + 10 coenzyme A + 9 CO2 (EC 2.3.1; RXN-11975)
   enzyme: elloramycin polyketide synthase [Streptomyces olivaceus], encoded by elmM (A8KQY0) + elmL (A8KQX7) + elmK (A8KQX2)
   enzyme: jadomycin polyketide synthase [Streptomyces venezuelae], encoded by jadC (Q56165) + jadB (Q56164) + jadA (Q56163)
   enzyme: jadomycin polyketide synthase [Streptomyces glaucescens], encoded by tcmK (P16538), tcmL (P16539), tcmM (P12884)
3. 3,5,7,9,11,13,15,17,19-nonaoxoicosanoate + 4 H+ + 3 NADPH + oxygen => UWM6 + CO2 + 5 H2O + 3 NADP+ (EC 2.3.1.-; RXN-11977)
   enzyme: UWM6 synthase [Streptomyces venezuelae], encoded by jadI (Q9XCV6) + jadE (Q56166) + jadD (Q56167)
4. UWM6 => prejadomycin + H2O (EC 4.2.1.-; RXN-11981)
   enzyme: UWM6 dehydratase [Streptomyces venezuelae], encoded by jadF (Q5U915)
5. prejadomycin + oxygen + NAD(P)H + H+ => 8-methyltetraphene-1,5,6,11,12-pentol + 2 H2O + NAD(P)+ (RXN-11982)
   enzyme: prejadomycin monooxygenase/dehydratase [Streptomyces venezuelae], encoded by jadH (Q5U913); cofactors: FAD
6. 8-methyltetraphene-1,5,6,11,12-pentol + oxygen => dehydrorabelomycin + hydrogen peroxide (RXN-11983; spontaneous)
7. dehydrorabelomycin + oxygen => H+ + 3-(2-formyl-6-hydroxy-4-methylphenyl)-8-hydroxy-1,4-dioxonaphthalene-2-carboxylate (RXN-11984)
   enzyme: dehydrorabelomycin dioxygenase [Streptomyces venezuelae], encoded by jadG (Q5U914)
8. 3-(2-formyl-6-hydroxy-4-methylphenyl)-8-hydroxy-1,4-dioxonaphthalene-2-carboxylate + L-isoleucine => (3aS)-jadomycin A + CO2 + H2O (RXN-11985; spontaneous)
9. dTDP-β-L-digitoxose + (3aS)-jadomycin A => (3aS)-jadomycin B + dTDP + H+ (EC 2.3.1.-; RXN-11995)
   enzyme: L-digitose-O-glycosyltransferase [Streptomyces venezuelae], encoded by jadS (Q939Q6)

Genes (20): ACC1, ACC2, jadJ, HFA1, elmM, elmL, elmK, jadC, jadB, jadA, tcmK, tcmL, tcmM, jadI, jadE, jadD, jadF, jadH, jadG, jadS

Identifier: PWY-6679
Pathway class: Antibiotic Biosynthesis
Expected taxonomic range: Streptomycetaceae
